Organism: Homo sapiens

Regulation collected from pathway and interaction resources:
1. ELF3 (ETS-related transcription factor Elf-3) induces transcription of [this gene product] [ARACNe-GTEx, TRRUST, DoRothEA confidence D; PMID 9733767]
2. JUN (Transcription factor Jun) induces transcription of [this gene product] [ExTRI, JASPAR, RegNetwork, TFactS, TRED, TRRD, DoRothEA confidence A; PMID 15510217]

Intercellular roles and location: intracellular

Target: SPRR1A
Identifier: P35321
Protein name: Cornifin-A